Curated chemical-gene interactions, Comparative Toxicogenomics Database
Organism: Mus musculus

Interactions in context:
- [Luteolin co-treated with the compound] inhibits the reaction [Doxorubicin results in decreased activity of GPX1 protein] (PMID 9242351)

Compound: 4(G)-alpha-glucopyranosyl-rutin (MeSH C069037)
